beta-mannan degradation locus of Leeuwenhoekiella sp. MAR_2009_132 (PUL0164)
============================================================

Experimentally studied polysaccharide utilization locus (dbCAN-PUL).
Substrate: beta-mannan
Direction: degradation
Organism: Leeuwenhoekiella sp. MAR_2009_132
Genome: NZ_JHZY01000004.1, 1690359-1719497
Loci: P164_RS15845-P164_RS15935 (P162_RS0116255-P162_RS0116345)
Evidence: mass spectrometry, sequence homology analysis, differential gene expression
PMID: 30246424
CAZyme families: CBM8,CE2,CE20,GH130_1,GH26,GH27,GH3,GH5_2,GH5_7,GH9
Paper: Alpha- and beta-mannan utilization by marine Bacteroidetes. 30246424, Environ Microbiol. 2018 Nov;20(11):4127-4140. doi: 10.1111/1462-2920.14414. Epub 2018 Oct 16.

Marine microscopic algae carry out about half of the global carbon dioxide fixation into organic matter. They provide organic substrates for marine microbes such as members of the Bacteroidetes that degrade algal polysaccharides using carbohydrate-active enzymes (CAZymes). In Bacteroidetes genomes CAZyme encoding genes are mostly grouped in distinct regions termed polysaccharide utilization loci (PULs). While some studies have shown involvement of PULs in the degradation of algal polysaccharides, the specific substrates are for the most part still unknown. We investigated four marine Bacteroidetes isolated from the southern North Sea that harbour putative mannan-specific PULs. These PULs are similarly organized as PULs in human gut Bacteroides that digest alpha- and beta-mannans from yeasts and plants respectively. Using proteomics and defined growth experiments with polysaccharides as sole carbon sources we could show that the investigated marine Bacteroidetes express the predicted functional proteins required for alpha- and beta-mannan degradation. Our data suggest that algal mannans play an as yet unknown important role in the marine carbon cycle, and that biochemical principles established for gut or terrestrial microbes also apply to marine bacteria, even though their PULs are evolutionarily distant.

Genes in order:

P164_RS15845, 1-1083 (+): CAZyme, CE2
P164_RS15850, 1104-2486 (+): CAZyme, CE20
P164_RS15855 (bglX), 2487-4709 (-): CAZyme, GH3
P164_RS15860, 4804-6111 (-): CAZyme, GH5_7
P164_RS15865, 6086-7333 (-): CAZyme, GH26
P164_RS15870, 7341-8531 (-): N-acylglucosamine 2-epimerase
P164_RS15875, 8518-9723 (-): CAZyme, GH130_1
P164_RS15880, 9726-11564 (-): transporter, TC 2.A.21.3.8
P164_RS15885, 11578-12615 (-): CAZyme, GH26
P164_RS15890, 12913-13785 (+): transcription factor, HTH_AraC,HTH_AraC,DBD-SUPERFAMILY + 0036286,DBD-SUPERFAMILY + 0035607
P164_RS15895, 13817-14773 (+): CAZyme, GH5_2
P164_RS15900, 15072-18257 (+): transporter, TC 1.B.14.6.1
P164_RS15905, 18263-19819 (+): RagB/SusD family nutrient uptake outer membrane protein
P164_RS15910, 19832-20884 (+): CAZyme, CBM8
P164_RS15915, 20966-22177 (+): CAZyme, GH27
P164_RS15920, 22253-23590 (-): N-acylglucosamine 2-epimerase
P164_RS15925, 23728-26223 (+): CAZyme, GH9
P164_RS15930, 26220-27197 (+): CAZyme, GH26
P164_RS15935, 27181-29139 (+): hypothetical protein